UBR5 ubiquitinates ligand-bound ESR1 when ESR1 is not associated with Nuclear receptor coactivators (NCOAs) (Human).
Organism: Homo sapiens
Type: Gene Ontology causal activity model

Steps, upstream to downstream:
1. ubiquitin protein ligase activity, enabled by UBR5 [direct assay: PMID 37478846]
   input: ESR1 [PMID 37478846]
   occurs in: chromatin [PMID 37478846]
   part of: nuclear protein quality control by the ubiquitin-proteasome system [PMID 37478846]
   directly negatively regulates (-) step 2 (ESR1 nuclear receptor activity) [direct assay: PMID 37478846]
2. nuclear receptor activity, enabled by ESR1 [direct assay: PMID 15831516, PMID 9338790]
   occurs in: chromatin [PMID 15831516]
   part of: estrogen receptor signaling pathway [PMID 15831516, PMID 9338790]
   small-molecule activator (+): 17beta-estradiol
   directly positively regulates (+) step 3 (NCOA1 transcription coactivator activity) [direct assay: PMID 15831516, PMID 9338790]
3. transcription coactivator activity, enabled by NCOA1 [direct assay: PMID 15919756]
   occurs in: chromatin [PMID 15831516]
   part of: estrogen receptor signaling pathway [PMID 7481822]
   removes input for (-) step 1 (UBR5 ubiquitin protein ligase activity)

Gene products: ESR1, NCOA1, UBR5